MNXR195971: reaction in the MetaNetX namespace

Reaction: 4-(1-methylpyrrolidin-2-yl)-3-oxobutanoate = tropinone
Not balanced or not checked.
Compounds:
- 4-(1-methylpyrrolidin-2-yl)-3-oxobutanoate (MNXM10153; chebi:234325), C9H15NO3, charge 0, SMILES C[NH+]1CCCC1CC(=O)CC(=O)[O-]
- tropinone (MNXM1595; chebi:57851), C8H14NO, charge 1, SMILES C[NH+]1[C@@H]2CC[C@H]1CC(=O)C2

The same reaction in each source database:
- KEGG R06733: 4-(1-Methyl-2-pyrrolidinyl)-3-oxobutanoate <=> Tropinone
